Differential effects of Calmodulin on two key K-Ras4B effector pathways
The Key Role of Calmodulin in KRAS-Driven Adenocarcinomas. Ruth Nussinov, et al. Mol Cancer Res. ;13(9):1265-1273. PMC4572916, Figure 1

Differential effects of Calmodulin on two key K-Ras4B effector pathways. Calmodulin (CaM) binding to K-Ras4B-GTP downregulates the Raf/MAPK kinase/extracellular signal-regulated kinase (Raf/MEK/ERK) pathway and allows a proliferative effect through inducing the expression of cyclin D1, a G1/S-specific cyclin, which is essential for cell cycle progression. Cyclin D1/cyclin-dependent kinase 4 (CDK4) complex phosphorylates and inhibits retinoblastoma (RB) protein and regulates G1/S transition. Binding of CaM to K-Ras4B-GTP activates the phosphatidylinositol 3-kinase (PI3K)/Akt (also known as protein kinase B, PKB) pathway and enhances cell migration through inducing the expression of matrix metalloproteinase 2 (MMP-2) which breaks down type IV collagen, a major structural component of basement membranes. Thus, MMPs play crucial roles in invasion and metastasis.

Text mining of the figure suggests these Homo sapiens genes: OTP, GIP, EGFR
